The Imidazolium-functionalized Anion Transporter (IAT) Family (TC 2.B.22)

Transporter Classification Database family. Class 2: Electrochemical Potential-driven Transporters; subclass 2.B: Nonribosomally synthesized porters.

Imidazolium-functionalized anion transporters are synthetic compounds that can transport a variety of anions. Detailed mechanistic studies have been performed (Vidal and Schmitzer 2014). These binol ionophores adopt a mobile-carrier mechanism for short methyl and butyl chains, a combined mobile-carrier/transmembrane-pore mechanism for octyl and dodecyl chains, and form transmembrane aggregates for hexadecyl chains.